Organism: Escherichia coli K-12 MG1655
Location: Cell inner membrane; Multi-pass membrane protein
General function: Involved in transport
Specific function: Possibly involved in the transport of ethanolamine from the periplasm to the cytoplasm

Metabolites
Ethanolamine

Gene Ontology
Component: cell part; integral to membrane; intrinsic to membrane; membrane part
Process: establishment of localization; transport

References
PMID 9278503, PMID 15919996, PMID 16738553, PMID 9205837

Protein: Ethanolamine utilization protein eutH (eutH, b2452, UniProt P76552); also called Putative ethanolamine transporter